Ortholog: Rab GTPase-binding effector protein 1
KEGG ortholog K12480
Symbol: RABEP1

Pathways:
  Endocytosis (map04144)

Functional classification:
  KEGG Orthology (KO) > Brite Hierarchies > Protein families: genetic information processing > Membrane trafficking
  Membrane trafficking > Endocytosis > Rab GTPases and associated proteins > Rab associated proteins
  Membrane trafficking > Protein recycling > Rab GTPases and associated proteins > Rab4 associated proteins

Genes in model organisms:
  Homo sapiens (human): RABEP1
  Mus musculus (house mouse): Rabep1
  Drosophila melanogaster (fruit fly): Rbpn-5
  Caenorhabditis elegans (nematode): rabn-5
  Rattus norvegicus (rat): Rabep1
  Danio rerio (zebrafish): rabep1

Cross-references:
  GO: 0005096

References:
  Deneka M et al. Rabaptin-5alpha/rabaptin-4 serves as a linker between rab4 and gamma(1)-adaptin in membrane recycling from endosomes. EMBO J 22:2645-57 (2003) doi:10.1093/emboj/cdg257
